Lysolecithin, increased leads to Lysolecithin cell membrane integration, increased
Key event relationship 3352, AOP-Wiki
Upstream event: Lysolecithin, increased
Downstream event: Lysolecithin cell membrane integration, increased

Taxa (evidence): Homo sapiens
Sex: Unspecific

Part of:
- Inhibition of neuropathy target esterase leading to delayed neuropathy via lysolecithin cell membrane integration (AOP 543)

Description:
Elevated local concentrations of LPC have been known to disrupt cell membrane integrity and cause cellular death. Studies have indicated a few means of this process, the first of which is through increased absorption into cell membranes (Plemel, et al., 2018; McMurran, Zhao, & Franklin, 2019).

Evidence collection:
Literature reviews were conducted by searching through databases including PubMed and Google Scholar. Search terms included “organophosphates”, “OPIDN”, “OPIDP”, and “delayed neuropathy” used in combination with a variety of phrases such as “enzyme inhibition”, “demyelination”, “demyelinating lesions”, “weakness”, and “endogenous substrate.” After establishment of the general outline for the AOP, search terms broadened to commonly include the words “neuropathy target esterase”, “irreversible aging”, “lysolecithin”, “lysophosphatidylcholine”, “inflammation”, “chemokines”, “surfactant”, “membrane disruption”, “oligodendrocyte susceptibility”, and “oligodendrocyte death.” Exclusion criteria included publications that focused on nervous tissue damage that did not involve changes to oligodendrocytes or myelin considering that this pathway focused on a single mechanism of a larger overall AOP network, and the goal was to specifically focus on progression of demyelination causing delayed neuropathy. Additional resources were also identified in the references of publications explored during database searches and were used to further develop KEs.

Weight of evidence:
Studies on glial cells of the central nervous system (CNS) treated with fluorescent-tagged LPC have demonstrated rapid incorporation into the cellular membrane of oligodendrocytes, as can be viewed in figure 3 (Plemel, et al., 2018). While these effects were observed in both oligodendrocytes and astrocytes, it has been suggested that oligodendrocytes might be particularly vulnerable to this cellular membrane integration since other cell types are capable of metabolizing LPC and reducing local concentrations whereas oligodendrocytes have not been shown to do this (McMurran, Zhao, & Franklin, 2019).
Figure 3: Images of immature mouse oligodendrocyte cell cultures (A) incubated with Nile Red to detect oligodendrocyte cell membranes and (B) treated with fluorescent-tagged (TopFluor) to detect the fluorescent-tagged LPC. Imaging revealed rapid LPC incorporation into cell membranes. Image adapted from: (Plemel, et al., 2018).

Biological plausibility:
Lysolecithins are amphipathic molecules with a hydrophilic head and hydrophobic tail that share many similar properties to surfactants. Due to the structural similarity to membrane lipids, surfactants are able to incorporate themselves into cell membranes and reduce the surface tension leading to a disruption of the stability of the membrane (Parsi, 2015). This detergent effect is theorized to also be able to occur with LPC considering their shared physicochemical properties, and therefore has been a point of investigation on the mechanisms of LPC-induced nervous cell death.

References:
McMurran, C. E., Zhao, C., & Franklin, R. J. (2019). Toxin-Based Models to Investigate Demyelination and Remyelination. In D. A. Lyons, & L. Kegel, Oligodendrocytes: Methods and Protocols (pp. 377–396). Springer.
Parsi, K. (2015). Interaction of detergent sclerosants with cell membranes. Phlebology, 30(5), 306-315.
Plemel, J. R., Michaels, N. J., Weishaupt, N., Caprariello, A. V., Keough, M. B., Rogers, J. A., . . . Yong, V. W. (2018). Mechanisms of lysophosphatidylcholine-induced demyelination: A primary lipid disrupting myelinopathy. Glia, 66(2), 327-347.